Regulon: xpf regulon
Species: Bacillus subtilis 168
Database: CoryneRegNet 7
Regulator gene: BSU_12560, phage PBSX; putative RNA polymerase PBSX sigma factor-like

Targets (1):
Operon starting at BSU_12570
  - xtmA (BSU_12570), phage PBSX; prophage terminase (small subunit): experimental (DBTBS), PMID 8083175
